RHEA:84179: a 1,2-diacyl-sn-glycero-3-phospho-(1D-myo-inositol 4-phosphate)(out) + cholesterol(in) = a 1,2-diacyl-sn-glycero-3-phospho-(1D-myo-inositol 4-phosphate)(in) + cholesterol(out)

Left side:
- a 1,2-diacyl-sn-glycero-3-phospho-(1D-myo-inositol 4-phosphate) [1-phosphatidyl-1D-myo-inositol 4-phosphate(3−)] (outside): CHEBI:58178; formula C11H15O16P2R2, charge -3; SMILES *C(=O)OC[C@H](COP(=O)([O-])O[C@H]1[C@H](O)[C@@H](O)[C@H](OP(=O)([O-])[O-])[C@@H](O)[C@H]1O)OC(*)=O
- cholesterol (inside): CHEBI:16113; formula C27H46O, charge 0; SMILES CC(C)CCC[C@@H](C)[C@H]1CC[C@H]2[C@@H]3CC=C4C[C@@H](O)CC[C@]4(C)[C@H]3CC[C@]12C
Right side:
- a 1,2-diacyl-sn-glycero-3-phospho-(1D-myo-inositol 4-phosphate) [1-phosphatidyl-1D-myo-inositol 4-phosphate(3−)] (inside): CHEBI:58178; formula C11H15O16P2R2, charge -3; SMILES *C(=O)OC[C@H](COP(=O)([O-])O[C@H]1[C@H](O)[C@@H](O)[C@H](OP(=O)([O-])[O-])[C@@H](O)[C@H]1O)OC(*)=O
- cholesterol (outside): CHEBI:16113; formula C27H46O, charge 0; SMILES CC(C)CCC[C@@H](C)[C@H]1CC[C@H]2[C@@H]3CC=C4C[C@@H](O)CC[C@]4(C)[C@H]3CC[C@]12C
Reaction SMILES (left to right): *C(=O)OC[C@]([H])(COP(=O)([O-])O[C@H]1[C@H](O)[C@@H](O)[C@H](OP(=O)([O-])[O-])[C@@H](O)[C@H]1O)OC(*)=O.[H][C@@]12C/C=C3/C[C@@H](O)CC[C@]3(C)[C@@]1([H])CC[C@@]1(C)[C@@]2([H])CC[C@]1([H])[C@H](C)CCCC(C)C>>*C(=O)OC[C@]([H])(COP(=O)([O-])O[C@H]1[C@H](O)[C@@H](O)[C@H](OP(=O)([O-])[O-])[C@@H](O)[C@H]1O)OC(*)=O.[H][C@@]12C/C=C3/C[C@@H](O)CC[C@]3(C)[C@@]1([H])CC[C@@]1(C)[C@@]2([H])CC[C@]1([H])[C@H](C)CCCC(C)C
Status: approved, transport across a membrane, chemically balanced.
Gene Ontology function: GO:0160291 phosphatidylinositol-4-phosphate-cholesterol exchange activity
Comment: The exchange of cholesterol for phosphatidylinositol 4-phosphate PI(4)P occurs at the membrane contact sites between the endoplasmic reticulum (ER) and the trans-Golgi network (TGN). OSBP tethered to the contact sites mediates the transport of cholesterol from the ER to the TGN coupled to PI(4)P countertransport and PI(4)P hydrolysis at the ER.

Enzymes curated in Swiss-Prot (3 proteins, 3 organisms):
- Homo sapiens (Human): OSBP, Oxysterol-binding protein 1 (P22059; experimental; PMID:24209621, PMID:28978670)
- Mus musculus (Mouse): Osbp, Oxysterol-binding protein 1 (Q3B7Z2; by similarity)
- Oryctolagus cuniculus (Rabbit): OSBP, Oxysterol-binding protein 1 (P16258; by similarity)

Literature: PMID:29596003, PMID:28978670, PMID:24209621
